slc30a9 (ZFIN:ZDB-GENE-040724-254)
GO-CAM causal activity model. Organism: Danio rerio.

Annotated activities:
- slc30a9 acts causally upstream of or within zinc ion transport [sequence similarity: PMID 16500426]
- slc30a9 has zinc ion transmembrane transporter activity [sequence similarity: PMID 16500426]